Pathway figure: Adverse drug reactions in dentistry
Paper: Adverse drug reactions in dentistry. Aviv Ouanounou, et al. Int Dent J. 2020 Apr;70(2):79-84. PMC9379193, F1

Caption: Main pathway of acetaminophen metabolism.
